Mechanism through which LACTB inhibits EMT and promotes autophagy in CRC via the PI3K/AKT/mTOR signaling pathway
LACTB Regulates PIK3R3 to Promote Autophagy and Inhibit EMT and Proliferation Through the PI3K/AKT/mTOR Signaling Pathway in Colorectal Cancer. Wei Xu, et al. Cancer Manag Res. 2020;12:5181-5200. PMC7335311, F11

Schematic diagram of the mechanism through which LACTB inhibits EMT and promotes autophagy in CRC via the PI3K/AKT/mTOR signaling pathway. By overexpressing and silencing LACTB and PIK3R3, we demonstrated that LACTB might negatively regulate PIK3R3 to inhibit cancer development. In addition, LACTB can inhibit EMT by promoting autophagy and decreasing the level of Twist1.

Possible Mus musculus genes, matched automatically to the figure's text: Lactb, Pik3r3, Myc
